Automatic matches of the figure's words to Homo sapiens gene names (unchecked): TKT, PAEP, PDHA2, FBXO3, PTCRA, PDHB, WDTC1, PDHX, PDHA1, GPR149, GPI, DLD, DLAT

Caption: Central metabolic network of glycerol in wildtype E. coli. The dashed arrows represent the particular pathways in anaerobic conditions. Reversible reactions are represented by a double-headed arrow. Key genes associated with the pathway are included.
Paper: Elementary Mode Analysis for the Rational Design of Efficient Succinate Conversion from Glycerol by Escherichia coli. Zhen Chen, et al. J Biomed Biotechnol. 2010;2010:518743. PMC2945650, Figure 1
Pathway figure: Central metabolic network of glycerol in wildtype E
